Reaction: dehydroalanine residue (MNXM727952) + L-thyroxine residue (MNXM727955) + 2 H2O (WATER) = H2O2 (MNXM732620) + 2 3,5-diiodo-L-tyrosine residue (MNXM9155)
Mass and charge balanced.
Compounds:
- dehydroalanine residue (MNXM727952; chebi:90873), C3H3NO*2, charge 0, SMILES [*]NC(=C)C([*])=O
- L-thyroxine residue (MNXM727955; chebi:90872), C15H9I4NO3*2, charge 0, SMILES [*]N[C@@H](CC1=CC(I)=C(OC2=CC(I)=C(O)C(I)=C2)C(I)=C1)C([*])=O
- H2O (WATER; mnx:WATER), H2O, charge 0, SMILES [H]O[H]
- H2O2 (MNXM732620; chebi:16240), H2O2, charge 0, SMILES [H]OO[H]
- 3,5-diiodo-L-tyrosine residue (MNXM9155; chebi:90871), C9H7I2NO2*2, charge 0, SMILES [*]N[C@@H](CC1=CC(I)=C(O)C(I)=C1)C([*])=O

The same reaction in each source database:
- MetaCyc: 2 a [thyroglobulin]-3,5-diiodotyrosine + hydrogen peroxide => a [thyroglobulin]-L-thyroxine + a [thyroglobulin]-aminoacrylate + 2 H2O
- ModelSEED: H2O2 + 2 Thyroglobulin-3-5-diiodotyrosines = 2 H2O + H+ + Thyroglobulin-L-thyroxines + Thyroglobulin-aminoacrylates

Names: RXN-10471.c; RXN-10471.v; iodide peroxidase
EC numbers: 1.11.1.8 (iodide peroxidase)
Source identifiers: MetaCyc RXN-10471, ModelSEED rxn20946, ModelSEED rxn20947
MetaNetX MNXR116393
